Peptidyl-diphthamide biosynthesis in Aspergillus clavatus (strain ATCC 1007 / CBS 513.65 / DSM 816 / NCTC 3887 / NRRL 1 / QM 1276 / 107)

Class: Protein modification

Member: NADH-cytochrome b5 reductase 1, gene cbr1, UniProt A1C7E9, EC 1.6.2.2
  2 Fe(III)-[cytochrome b5] + NADH = 2 Fe(II)-[cytochrome b5] + NAD(+) + H(+) [RHEA:46680]
  2 Fe(3+)-[Dph3] + NADH => 2 Fe(2+)-[Dph3] + NAD(+) + H(+) [RHEA:71231]
  Cofactors: FAD
  Location: Mitochondrion outer membrane; Single-pass membrane protein
  Evidence for the pathway: by similarity
